# polo-like kinase 3
KEGG ortholog K08862
Symbol: PLK3, CNK
EC: 2.7.11.21

[Pathways]
- FoxO signaling pathway (map04068)
- C-type lectin receptor signaling pathway (map04625)
- Tuberculosis (map05152)

[Functional classification]
- KEGG Orthology (KO) > Brite Hierarchies > Protein families: metabolism > Protein kinases
- KEGG Orthology (KO) > Brite Hierarchies > Protein families: genetic information processing > Chromosome and associated proteins
- KEGG Orthology (KO) > Brite Hierarchies > Protein families: genetic information processing > DNA repair and recombination proteins
- Enzymes > 2. Transferases > 2.7  Transferring phosphorus-containing groups > 2.7.11  Protein-serine/threonine kinases > 2.7.11.21  polo kinase
- Protein kinases > Serine/threonine kinases: Other > PLK family [OT]
- Chromosome and associated proteins > Eukaryotic type > Sister chromatid separation proteins > Polo kinases
- DNA repair and recombination proteins > Eukaryotic type > Check point factors > Other check point factors

[Genes in model organisms]
- Homo sapiens (human): PLK3
- Mus musculus (house mouse): Plk3
- Rattus norvegicus (rat): Plk3
- Danio rerio (zebrafish): plk3

[References]
- Xie S et al. Plk3 functionally links DNA damage to cell cycle arrest and apoptosis at least in part via the p53 pathway. J Biol Chem 276:43305-12 (2001) doi:10.1074/jbc.M106050200
- Li B et al. Prk, a cytokine-inducible human protein serine/threonine kinase whose expression appears to be down-regulated in lung carcinomas. J Biol Chem 271:19402-8 (1996) PMID:8702627
